PltL-Pre-Pyoluteorin (cpd36928) in ModelSEED biochemistry

formula C25H35Cl2N4O12PR2S, charge 0; SMILES *[NH2+][C@@H](COP(=O)([O-])OCC(C)(C)[C@@H](O)C(=O)NCCC(=O)NCCSC(=O)CC(O)CC(=O)CC(=O)c1cc(Cl)c(Cl)[nH]1)C(*)=O

Synonyms: a 7-(4,5-dichloro-1H-pyrrol-2-yl)-3-hydroxy-5,7-dioxoheptanoyl-[PltL prolyl-carrier protein]

MetaCyc PltL-Pre-Pyoluteorin

Formed in:
- NADPH + 4 H+ + 3 Malonyl-CoA + PltL-Cl2-pyrrole-2-carboxylate <=> NADP + 3 CoA + 3 CO2 + PltL-Pre-Pyoluteorin (rxn47021)
Consumed in:
- PltL-Pre-Pyoluteorin <=> H2O + ACP + 4,5-dichloropyrrol-2-yl 2,6-dihydroxyphenyl (rxn40584)